Pathway figure: ‘People don't get cancer, families do’: Co‐development of a social physical activity intervention for people recently affected by a cancer diagnosis
Paper: ‘People don't get cancer, families do’: Co‐development of a social physical activity intervention for people recently affected by a cancer diagnosis. Karen Milton, et al. Eur J Cancer Care (Engl). 2022 May;31(3):e13573. PMC9285961, F1

Caption: The All Together Active intervention pathway
